lercanidipine
organism not stated, Comparative Toxicogenomics Database, MeSH C060343

Effects on cell and tissue processes:
- lercanidipine results in increased vasodilation, in Cardiovascular System (PMID 11129125)
